Mas1 (MGI:MGI:96918)
Organism: Mus musculus
Type: Gene Ontology causal activity model

Annotated activities:
- Mas1 has angiotensin receptor activity [PMID 12829792]
- Mas1 acts causally upstream of or within G protein-coupled receptor signaling pathway [PMID 12829792]
- Mas1 acts causally upstream of or within regulation of inflammatory response [PMID 19404405]
- Mas1 acts causally upstream of or within positive regulation of canonical NF-kappaB signal transduction [PMID 19404405]
- Mas1 has peptide binding [PMID 12829792]